# Ventricular septal defect
KEGG disease H01926
Category: Cardiovascular disease

Ventricular septal defect (VSD) is the most common type of cardiovascular developmental anomaly and is an important risk factor for the substantially increased morbidity and mortality in newborns. Congenital heart disease (CHD) is divided into more than 30 subtypes based on the cardiac or vascular abnormalities, of which VSD, atrial septal defect (ASD), tetralogy of Fallot (TOF), and Holt-Oram syndrome (HOS) are clinically the most common. VSDs can exist in isolation, can be complicated by additional intracardiac lesions, or can be part of more complex combinations, such as TOF, double outlet right ventricle, or functionally univentricular hearts. Congenital VSDs arise from perturbations of cardiac development during embryogenesis and both environmental and genetic risk factors have been implicated in VSDs. Growing evidence highlights the key role of several transcription factors, including GATA4, in septogenesis.

Genes:
- (VSD1) GATA4 (GATA binding protein 4)
- (VSD2) CITED2 (Cbp/p300 interacting transactivator with Glu/Asp rich carboxy-terminal domain 2)
- (VSD3) NKX2-5 (NK2 homeobox 5)

Pathways:
- Mitophagy - animal (hsa04137)

Classification:
- Human diseases in ICD-11 classification > 20 Developmental anomalies > Structural developmental anomalies primarily affecting one body system > Structural developmental anomalies of the circulatory system > Structural developmental anomaly of heart or great vessels > LA88  Congenital anomaly of a ventricle or the ventricular septum

Cross-references:
- ICD-11: LA88.4
- MeSH: D006345
- OMIM: 614429 614431 614432

References:
- Spicer DE et al. Ventricular septal defect. Orphanet J Rare Dis 9:144 (2014) doi:10.1186/s13023-014-0144-2
- Su W et al. Congenital heart diseases and their association with the variant distribution features on susceptibility genes. Clin Genet 91:349-354 (2017) doi:10.1111/cge.12835
- Wang J et al. A novel GATA4 mutation responsible for congenital ventricular septal defects. Int J Mol Med 28:557-64 (2011) PMID:21637914 [GATA4]
- Peng T et al. Mutations of the GATA4 and NKX2.5 genes in Chinese pediatric patients with non-familial congenital heart disease. Genetica 138:1231-40 (2010) PMID:21110066 [GATA4 NKX2-5]
- Sperling S et al. Identification and functional analysis of CITED2 mutations in patients with congenital heart defects. Hum Mutat 26:575-82 (2005) PMID:16287139 [CITED2]
